MNXR97120: DAGK hs 18 0 18 1

Reaction: Dag hs 18 0 18 1 + ATP = Pa hs 18 0 18 1 + ADP
Not balanced or not checked.
Compounds:
- Dag hs 18 0 18 1 (MNXM146136; biggM:dag_hs_18_0_18_1)
- ATP (MNXM3; chebi:30616), C10H12N5O13P3, charge -4, SMILES NC1=NC=NC2=C1N=CN2[C@@H]1O[C@H](COP(=O)([O-])OP(=O)([O-])OP(=O)([O-])[O-])[C@@H](O)[C@H]1O
- Pa hs 18 0 18 1 (MNXM147253; biggM:pa_hs_18_0_18_1)
- ADP (MNXM40333; chebi:456216), C10H12N5O10P2, charge -3, SMILES NC1=NC=NC2=C1N=CN2[C@@H]1O[C@H](COP(=O)([O-])OP(=O)([O-])[O-])[C@@H](O)[C@H]1O

The same reaction in each source database:
- BiGG DAGK_hs_18_0_18_1 (DAGK hs 18 0 18 1): ATP C10H12N5O13P3 + Dag hs 18 0 18 1[c] = ADP C10H12N5O10P2 + H+ + Pa hs 18 0 18 1[c]
